Phospholipid metabolism in Listeria monocytogenes serotype 4b (strain CLIP80459)

Class: Lipid metabolism

Member: Phosphate acyltransferase, gene plsX (Lm4b_01825), UniProt C1KWA8, EC 2.3.1.274
  a fatty acyl-[ACP] + phosphate = an acyl phosphate + holo-[ACP] [RHEA:42292]
  Location: Cytoplasm
  Evidence for the pathway: by sequence model
Member: Glycerol-3-phosphate acyltransferase, gene plsY (Lm4b_01294), UniProt C1L2J2, EC 2.3.1.275
  an acyl phosphate + sn-glycerol 3-phosphate = a 1-acyl-sn-glycero-3-phosphate + phosphate [RHEA:34075]
  Location: Cell membrane; Multi-pass membrane protein
  Evidence for the pathway: by sequence model
